MNXR155961: Tripeptide demand

Reaction: Tripeptide derivated from pqq biosynthesis (MNXM1094308) [side 1] = Tripeptide derivated from pqq biosynthesis (MNXM1094308) [side 2]
Mass and charge balanced. Transport between compartments.
Compounds:
- Tripeptide derivated from pqq biosynthesis (MNXM1094308; biggM:tripeptide)

The same reaction in each source database:
- BiGG DM_tripeptide_c (Tripeptide demand): Tripeptide derivated from pqq biosynthesis [model boundary] = Tripeptide derivated from pqq biosynthesis [cytosol]
